KRI1 (SGD:S000005252)
Organism: Saccharomyces cerevisiae S288C
Type: Gene Ontology causal activity model

Annotated activities:
- KRI1 has no recorded molecular function [GO_REF:0000015]
- KRI1 acts in endonucleolytic cleavage in ITS1 to separate SSU-rRNA from 5.8S rRNA and LSU-rRNA from tricistronic rRNA transcript (SSU-rRNA, 5.8S rRNA, LSU-rRNA) [PMID 11027267]
Other statements:
- KRI1 (located in nucleolus) [PMID 11027267]
- KRI1 (part of 90S preribosome) [PMID 22180534]